Caption: Adipocytes represent a central player in the creation of the metabolic tumor microenvironment in the omentum during ovarian cancer metastasis. Adipocytes are reprogrammed into cancer-associated adipocytes by cancer-derived mediators. These activated adipocytes release a wealth of lipids and various adipokines, including IL-6, IL-8, MCP-1, and TIMP-1, which contribute to the establishment of the omental metastatic niche for ovarian cancer. FABP4, which is an intracellular chaperone for free fatty acids, regulates lipolysis in adipocytes and β-oxidation in ovarian cancer cells, and plays a crucial role in the interaction of ovarian cancer cells with adipocytes, promoting omental metastasis. In addition, omental adipocytes induce the calcium-dependent activation and autophosphorylation of SIK2 in ovarian cancer cells and activate cancer cell proliferation through the PI3K/AKT pathway. SIK2 can increase ovarian cancer cell fatty acid oxidation by augmenting AMPK-induced ACC phosphorylation and activating CPT1 during peritoneal disseminated metastasis. Thus, the highly orchestrated crosstalk between ovarian cancer cells and omental adipocytes induces metabolic synergies by reprogramming fatty acid metabolism and tumor-promoting signaling pathways that enhance the proliferation, invasion, and metastatic progression of ovarian cancer cells with specific metastatic tropism for the omentum
Paper: An evolving story of the metastatic voyage of ovarian cancer cells: cellular and molecular orchestration of the adipose-rich metastatic microenvironment. Takeshi Motohara, et al. Oncogene. 2019;38(16):2885-2898. PMC6755962, Fig. 1
Pathway figure: Adipocytes represent a central player in the creation of the metabolic tumor microenvironment in the omentum during ovarian cancer metastasis
